# hdgf
Organism: Homo sapiens
Source: OmniPath, functional category of intercellular communication
Parent category: ligand

Members (1):
1. HDGF